SynGO synapse annotation of Rgs7
Organism: Mus musculus
Type: Gene Ontology causal activity model
Rationale: Figure 4: Electron micrographs of the stratum radiatum of the hippocampal CA1 region showing immunoparticles for Rgs7, as detected using a pre-embedding immunogold method. Synaptic localization was mostly to postsynapses with sparse labeling (5% of total particles) at presynaptic sites. Futher, extensive dendritic labeling was observed.. Experimental description: M&M: "Six young adult (P30) OF-1 mice obtained from the Animal House Facility at the School of Medicine of the University of Castilla-La Mancha were used in immunohistochemical experiments at the light and electron microscopic level." "Affinity-purified rabbit anti-Rgs7 and rabbit anti-Gβ5 were generated and characterized previously (Cao et al., 2008; Xie et al., 2012)." PMID:18842904 PMID:21766168

Annotated activities:
1. activity of Rgs7 [electron microscopy, immunodetection assay: PMID 23804514]
   occurs in: postsynaptic membrane (part of hippocampal formation) [PMID 23804514]

Gene products: Rgs7